Reaction: beta-D-glucose:oxygen 1-oxidoreductase
KEGG reaction R01522

Equation
beta-D-Glucose + Oxygen <=> D-Glucono-1,5-lactone + Hydrogen peroxide

Compounds
Oxygen (C00007, O2)
Hydrogen peroxide (C00027, H2O2)
D-Glucono-1,5-lactone (C00198, C6H10O6)
beta-D-Glucose (C00221, C6H12O6)

Substrate-product pairs
D-Glucono-1,5-lactone / beta-D-Glucose (RC00066)
Oxygen / Hydrogen peroxide (RC02755)

Pathways
Pentose phosphate pathway (map00030)
Metabolic pathways (map01100)
Microbial metabolism in diverse environments (map01120)

Enzymes
glucose oxidase (EC 1.1.3.4)
hexose oxidase (EC 1.1.3.5)

Orthologs
hexose oxidase (HOX, K21840)
glucose oxidase (GOX, K28748)

Cross-references
RHEA: 11431
